MNXR199191: reaction in the MetaNetX namespace

Reaction: prefumagillin = fumagillin
Not balanced or not checked.
Compounds:
- prefumagillin (MNXM1378289; chebi:193520), C28H38O5, charge 0, SMILES C/C=C/C=C/C=C/C=C/C=C/C(=O)O[C@@H]1CC[C@]2(CO2)[C@@H]([C@@]2(C)O[C@@H]2CC=C(C)C)[C@@H]1OC
- fumagillin (MNXM53982; chebi:194019), C26H33O7, charge -1, SMILES CO[C@@H]1[C@H](OC(=O)/C=C/C=C/C=C/C=C/C(=O)[O-])CC[C@]2(CO2)[C@H]1[C@@]1(C)O[C@@H]1CC=C(C)C

The same reaction in each source database:
- KEGG R13147: Prefumagillin <=> Fumagillin
